Regulator: PTPRC
Type: protein
Organism: Homo sapiens
Identifier: P08575
Protein name: Receptor-type tyrosine-protein phosphatase C

Targets:
1. PTPRC up-regulates the activity of FYN by dephosphorylation at Tyr531. PMID 11909961
2. PTPRC up-regulates JAK1 by dephosphorylation. PMID 11994288
3. PTPRC up-regulates JAK3 by dephosphorylation. PMID 11994288
4. PTPRC up-regulates the activity of LCK by dephosphorylation at Tyr505. PMID 17719247, PMID 11259588
5. PTPRC up-regulates the activity of SKAP1 by dephosphorylation at Tyr232. PMID 11909961
6. PTPRC down-regulates the activity of JAK1 by dephosphorylation at Tyr1035, Tyr1034. PMID 11201744
7. PTPRC down-regulates the activity of JAK2 by dephosphorylation at Tyr1008, Tyr1007. PMID 11201744, PMID 24252238
8. PTPRC down-regulates the activity of JAK3 by dephosphorylation. PMID 11201744
9. PTPRC down-regulates the activity of LCK by dephosphorylation at Tyr394. PMID 11259588
10. PTPRC down-regulates the activity of LYN by dephosphorylation at Tyr508, Tyr397. PMID 10415030
11. PTPRC down-regulates the activity of PRKCD by dephosphorylation. PMID 11124968
12. PTPRC down-regulates the activity of TYK2 by dephosphorylation at Tyr1055, Tyr1054. PMID 11201744